Inhibition, 5-hydroxytryptamine transporter (5-HTT; SERT) leads to increased mantel display
Key event relationship 1319, AOP-Wiki
Upstream event: Inhibition, 5-hydroxytryptamine transporter (5-HTT; SERT)
Downstream event: increased mantel display

Part of:
- 5-hydroxytryptamine transporter inhibition leading to decreased reproductive success and population decline (AOP 203)
- 5-hydroxytryptamine transporter inhibition leading to increased reproductive success and population increase (AOP 204)